MNXR188030: reaction in the MetaNetX namespace

Reaction: CMP + L-1-PHOSPHATIDYL-ETHANOLAMINE + H(+) = ethanolamine + CDPDIACYLGLYCEROL
Mass and charge balanced.

The same reaction in each source database:
- ModelSEED rxn48487: Aminoethanol + CDPDIACYLGLYCEROL = CMP + H+ + L-1-PHOSPHATIDYL-ETHANOLAMINE
